Hierarchy: Anatomical Therapeutic Chemical (ATC) Classification (part 11 of 15)
KEGG BRITE hierarchy br08303

## N NERVOUS SYSTEM
      N02BA51 Acetylsalicylic acid, combinations excl. psycholeptics
        D03960 Aspirin and dialuminate
        D03969 Aspirin and ascorbic acid
      N02BA55 Salicylamide, combinations excl. psycholeptics
        D04044 Chlorpheniramine maleate, acetaminophen, salicylamide and anhydrous caffeine
        D04046 Salicylamide, acetaminophen, anhydrous caffeine and promethazine methylenedisalicylate
      N02BA57 Ethenzamide, combinations excl. psycholeptics
      N02BA59 Dipyrocetyl, combinations excl. psycholeptics
      N02BA65 Carbasalate calcium combinations excl. psycholeptics
      N02BA67 Magnesium salicylate, combinations excl. psycholeptics
      N02BA71 Acetylsalicylic acid, combinations with psycholeptics
      N02BA75 Salicylamide, combinations with psycholeptics
      N02BA77 Ethenzamide, combinations with psycholeptics
      N02BA79 Dipyrocetyl, combinations with psycholeptics
    N02BB Pyrazolones
      N02BB01 Phenazone
        D01776 Antipyrine (JP19/USP)
      N02BB02 Metamizole sodium [DG:DG00827]
        D08190 Dipyrone (BAN)
        D01762 Dipyrone (USAN)
      N02BB03 Aminophenazone
        D00556 Aminopyrine (JAN)
      N02BB04 Propyphenazone
        D01380 Isopropylantipyrine (JP19)
      N02BB05 Nifenazone
        D01437 Nifenazone (JAN/INN)
      N02BB51 Phenazone, combinations excl. psycholeptics
      N02BB52 Metamizole sodium, combinations excl. psycholeptics
        D03989 Aminopropylon, sulpyrine and dihenylpyraline teoclate
      N02BB53 Aminophenazone, combinations excl. psycholeptics
      N02BB54 Propyphenazone, combinations excl. psycholeptics
        D03976 Isopropylantipyrine, allyl isopropyl acetyl urea, acetaminophen and anhydrous caffeine
        D03980 Isopropylantipyrine, allyl isopropyl acetyl urea, phenacetin and caffeine
        D04019 Isopropylantipyrine, allyl isopropyl acetyl urea, phenacetin and anhydrous caffeine
      N02BB71 Phenazone, combinations with psycholeptics
      N02BB72 Metamizole sodium, combinations with psycholeptics
      N02BB73 Aminophenazone, combinations with psycholeptics
      N02BB74 Propyphenazone, combinations with psycholeptics
    N02BE Anilides
      N02BE01 Paracetamol
        D00217 Acetaminophen (JP19/USP)
      N02BE03 Phenacetin
        D00569 Phenacetin (JAN/INN)
      N02BE04 Bucetin
        D01116 Bucetin (JAN/INN)
      N02BE05 Propacetamol [DG:DG00828]
        D07294 Propacetamol (INN)
        D08434 Propacetamol hydrochloride
      N02BE51 Paracetamol, combinations excl. psycholeptics
        D03976 Isopropylantipyrine, allyl isopropyl acetyl urea, acetaminophen and anhydrous caffeine
      N02BE53 Phenacetin, combinations excl. psycholeptics
        D03980 Isopropylantipyrine, allyl isopropyl acetyl urea, phenacetin and caffeine
        D04019 Isopropylantipyrine, allyl isopropyl acetyl urea, phenacetin and anhydrous caffeine
      N02BE54 Bucetin, combinations excl. psycholeptics
      N02BE71 Paracetamol, combinations with psycholeptics
        D11561 Butalbital and acetaminophen
      N02BE73 Phenacetin, combinations with psycholeptics
      N02BE74 Bucetin, combinations with psycholeptics
    N02BF Gabapentinoids [DG:DG01574]
      N02BF01 Gabapentin [DG:DG01245]
        D00332 Gabapentin (JAN/USP/INN)
        D09539 Gabapentin enacarbil (JAN/USAN/INN)
      N02BF02 Pregabalin
        D02716 Pregabalin (JP19/USAN/INN)
      N02BF03 Mirogabalin [DG:DG02947]
        D11203 Mirogabalin (USAN/INN)
        D10790 Mirogabalin besylate (USAN)
    N02BG Other analgesics and antipyretics
      N02BG02 Rimazolium
      N02BG03 Glafenine
        D01351 Glafenine (JAN/INN)
      N02BG04 Floctafenine
        D01267 Floctafenine (JAN/USAN/INN)
      N02BG05 Viminol [DG:DG00829]
        D07295 Viminol (INN)
        D08674 Viminol 4-hydroxybenzoate
      N02BG06 Nefopam [DG:DG00830]
        D08258 Nefopam (INN)
        D05133 Nefopam hydrochloride (USAN)
      N02BG07 Flupirtine [DG:DG00831]
        D07978 Flupirtine (INN)
        D04226 Flupirtine maleate (USAN)
        D07979 Flupirtine D-gluconate
      N02BG08 Ziconotide [DG:DG00832]
        D06363 Ziconotide (USAN/INN)
        D08686 Ziconotide acetate
      N02BG09 Methoxyflurane
        D00544 Methoxyflurane (USP/INN)
      N02BG10 Cannabinoids
        D09317 Nabiximols (USAN)
      N02BG12 Tanezumab
        D09387 Tanezumab (USAN/INN)
  N02C ANTIMIGRAINE PREPARATIONS
    N02CA Ergot alkaloids
      N02CA01 Dihydroergotamine [DG:DG00833]
        D07837 Dihydroergotamine (INN)
        D02211 Dihydroergotamine mesylate (USP)
        D07838 Dihydroergotamine tartrate
      N02CA02 Ergotamine [DG:DG00834]
        D07906 Ergotamine (INN)
        D00679 Ergotamine tartrate (JP19/USP)
      N02CA04 Methysergide [DG:DG00835]
        D02357 Methysergide (USAN/INN)
        D00681 Methysergide maleate (USP)
      N02CA07 Lisuride [DG:DG00453]
        D08132 Lisuride (INN)
        D01462 Lisuride maleate (JAN)
      N02CA51 Dihydroergotamine, combinations
      N02CA52 Ergotamine, combinations excl. psycholeptics
        D07585 Isopropylantipyrine, ergotamine tartrate and anhydrous caffeine
        D07600 Ergotamine tartrate and anhydrous caffeine
      N02CA72 Ergotamine, combinations with psycholeptics
    N02CB Corticosteroid derivatives
      N02CB01 Flumedroxone
        D07296 Flumedroxone (INN)
    N02CC Selective serotonin (5HT1) agonists [DG:DG01943]
      N02CC01 Sumatriptan [DG:DG00836]
        D00451 Sumatriptan (JAN/USP/INN)
        D00676 Sumatriptan succinate (JAN/USP)
      N02CC02 Naratriptan [DG:DG00837]
        D08255 Naratriptan (INN)
        D00674 Naratriptan hydrochloride (JAN/USP)
      N02CC03 Zolmitriptan
        D00415 Zolmitriptan (JAN/USP/INN)
      N02CC04 Rizatriptan [DG:DG00838]
        D08485 Rizatriptan (INN)
        D00675 Rizatriptan benzoate (JAN/USP)
        D05740 Rizatriptan sulfate (USAN)
      N02CC05 Almotriptan [DG:DG00839]
        D02824 Almotriptan (USAN)
        D02825 Almotriptan malate (USP)
      N02CC06 Eletriptan [DG:DG00840]
        D07887 Eletriptan (INN)
        D01973 Eletriptan hydrobromide (JAN/USAN)
        D11617 Eletriptan hydrobromide monohydrate
      N02CC07 Frovatriptan [DG:DG00841]
        D07997 Frovatriptan (INN)
        D04264 Frovatriptan succinate (USAN)
      N02CC08 Lasmiditan [DG:DG01332]
        D10338 Lasmiditan (USAN/INN)
        D10424 Lasmiditan succinate (JAN/USAN)
      N02CC51 Sumatriptan and naproxen
        D11577 Sumatriptan and naproxen sodium
    N02CD Calcitonin gene-related peptide (CGRP) antagonists
      N02CD01 Erenumab
        D10928 Erenumab (USAN/INN)
      N02CD02 Galcanezumab
        D10936 Galcanezumab (USAN/INN)
      N02CD03 Fremanezumab
        D11055 Fremanezumab (USAN/INN)
      N02CD04 Ubrogepant
        D10673 Ubrogepant (USAN/INN)
      N02CD05 Eptinezumab
        D11303 Eptinezumab (USAN)
      N02CD06 Rimegepant [DG:DG01845]
        D10662 Rimegepant (USAN/INN)
        D10663 Rimegepant sulfate (USAN)
      N02CD07 Atogepant [DG:DG03330]
        D11313 Atogepant (USAN)
        D13026 Atogepant hydrate (JAN)
      N02CD08 Zavegepant [DG:DG03122]
        D11898 Zavegepant (USAN)
        D11899 Zavegepant hydrochloride (USAN)
    N02CX Other antimigraine preparations
      N02CX01 Pizotifen [DG:DG00842]
        D05523 Pizotyline (USAN)
        D08397 Pizotifen malate
      N02CX02 Clonidine [DG:DG00249]
        D00281 Clonidine (JAN/USP/INN)
        D00604 Clonidine hydrochloride (JP19/USP)
      N02CX03 Iprazochrome
        D07297 Iprazochrome (INN)
      N02CX05 Dimetotiazine [DG:DG00843]
        D07854 Dimetotiazine (INN)
        D01902 Fonazine mesylate (USAN)
      N02CX06 Oxetorone [DG:DG00844]
        D08312 Oxetorone (INN)
        D05290 Oxetorone fumarate (USAN)
N03 ANTIEPILEPTICS
  N03A ANTIEPILEPTICS
    N03AA Barbiturates and derivatives
      N03AA01 Methylphenobarbital
        D00700 Mephobarbital (JAN/USP)
      N03AA02 Phenobarbital [DG:DG00845]
        D00506 Phenobarbital (JP19/USP/INN)
        D00701 Phenobarbital sodium (JAN/USP/INN)
        D08356 Phenobarbital diethylamine
      N03AA03 Primidone
        D00474 Primidone (JP19/USP/INN)
      N03AA04 Barbexaclone
        D07298 Barbexaclone (INN)
      N03AA30 Metharbital
        D01382 Metharbital (JAN/INN)
    N03AB Hydantoin derivatives
      N03AB01 Ethotoin
        D00708 Ethotoin (JAN/USP/INN)
      N03AB02 Phenytoin [DG:DG00846]
        D00512 Phenytoin (JP19/USP/INN)
        D02103 Phenytoin sodium (USP)
      N03AB03 Amino(diphenylhydantoin) valeric acid
      N03AB04 Mephenytoin
        D00375 Mephenytoin (USP/INN)
      N03AB05 Fosphenytoin [DG:DG00847]
        D07993 Fosphenytoin (INN)
        D02096 Fosphenytoin sodium (USP)
        D07595 Fosphenytoin sodium hydrate (JAN)
      N03AB52 Phenytoin, combinations
        D03844 Phenytoin, phenobarbital and caffeine and sodium benzoate
        D07583 Phenytoin and phenobarbital
      N03AB54 Mephenytoin, combinations
    N03AC Oxazolidine derivatives
      N03AC01 Paramethadione
        D00495 Paramethadione (INN)
      N03AC02 Trimethadione
        D00392 Trimethadione (JP19/INN)
      N03AC03 Ethadione
        C17724 Ethadione
    N03AD Succinimide derivatives
      N03AD01 Ethosuximide
        D00539 Ethosuximide (JP19/USP/INN)
      N03AD02 Phensuximide
        D00508 Phensuximide (USP/INN)
      N03AD03 Mesuximide
        D00404 Methsuximide (USP)
      N03AD51 Ethosuximide, combinations
    N03AE Benzodiazepine derivatives
      N03AE01 Clonazepam
        D00280 Clonazepam (JP19/USP/INN)
    N03AF Carboxamide derivatives
      N03AF01 Carbamazepine
        D00252 Carbamazepine (JP19/USP/INN)
      N03AF02 Oxcarbazepine
        D00533 Oxcarbazepine (JAN/USP/INN)
      N03AF03 Rufinamide
        D05775 Rufinamide (JAN/USP/INN)
      N03AF04 Eslicarbazepine [DG:DG00848]
        D09215 Eslicarbazepine (USAN/INN)
        D09612 Eslicarbazepine acetate (USAN)
    N03AG Fatty acid derivatives
      N03AG01 Valproic acid [DG:DG00849]
        D00399 Valproic acid (USP)
        D00304 Divalproex sodium (USP)
        D00710 Valproate sodium (USAN)
        D08667 Calcium valproate
      N03AG02 Valpromide
        D02766 Valpromide (INN)
      N03AG03 Aminobutyric acid
        D00058 gamma-Aminobutyric acid (JAN)
      N03AG04 Vigabatrin
        D00535 Vigabatrin (JAN/USP/INN)
      N03AG05 Progabide
        D05621 Progabide (USAN/INN)
      N03AG06 Tiagabine [DG:DG00850]
        D08588 Tiagabine (INN)
        D02097 Tiagabine hydrochloride (USP)
    N03AX Other antiepileptics
      N03AX03 Sultiame
        D01787 Sulthiame (USAN)
      N03AX07 Phenacemide
        D00504 Phenacemide (JAN/INN)
      N03AX09 Lamotrigine
        D00354 Lamotrigine (JAN/USP/INN)
      N03AX10 Felbamate
        D00536 Felbamate (USPINN)
      N03AX11 Topiramate
        D00537 Topiramate (JAN/USP/INN)
      N03AX13 Pheneturide
        D01190 Ethylphenacemide (JAN)
      N03AX14 Levetiracetam
        D00709 Levetiracetam (JP19/USP/INN)
      N03AX15 Zonisamide
        D00538 Zonisamide (JP19/USP/INN)
      N03AX17 Stiripentol
        D05928 Stiripentol (JAN/USAN/INN)
      N03AX18 Lacosamide
        D07299 Lacosamide (JAN/USAN/INN)
      N03AX19 Carisbamate
        D06573 Carisbamate (USAN)
      N03AX21 Retigabine
        D09569 Ezogabine (USAN)
      N03AX22 Perampanel [DG:DG01901]
        D08964 Perampanel (JAN/USAN)
        D10780 Perampanel hydrate (JAN)
      N03AX23 Brivaracetam
        D08879 Brivaracetam (JAN/USAN/INN)
      N03AX24 Cannabidiol
        D10915 Cannabidiol (JAN/USAN/INN)
      N03AX25 Cenobamate
        D11150 Cenobamate (JAN/USAN/INN)
      N03AX26 Fenfluramine [DG:DG00103]
        D07945 Fenfluramine (INN)
        D04148 Fenfluramine hydrochloride (JAN/USAN)
      N03AX27 Ganaxolone
        D04300 Ganaxolone (USAN/INN)
      N03AX30 Beclamide
        D07300 Beclamide (INN)
N04 ANTI-PARKINSON DRUGS
  N04A ANTICHOLINERGIC AGENTS
    N04AA Tertiary amines
      N04AA01 Trihexyphenidyl [DG:DG00851]
        D08638 Trihexyphenidyl (INN)
        D00787 Trihexyphenidyl hydrochloride (JP19/USP)
      N04AA02 Biperiden [DG:DG00852]
        D00779 Biperiden (JAN/USP/INN)
        D02246 Biperiden hydrochloride (JP19/USP)
        D02247 Biperiden lactate (JAN/USP)
      N04AA03 Metixene [DG:DG00853]
        D08209 Metixene (INN)
        D01871 Methixene hydrochloride (USAN)
      N04AA04 Procyclidine [DG:DG00854]
        D08425 Procyclidine (INN)
        D00782 Procyclidine hydrochloride (USP)
      N04AA05 Profenamine [DG:DG00855]
        D08426 Profenamine (INN)
        D01118 Profenamine hydrochloride (JAN)
        D03276 Profenamine hibenzate (JAN)
      N04AA08 Dexetimide [DG:DG00856]
        D03711 Dexetimide (USAN/INN)
        D07804 Dexetimide hydrochloride
      N04AA09 Phenglutarimide
        D07301 Phenglutarimide (INN)
      N04AA10 Mazaticol [DG:DG00857]
        D08157 Mazaticol (INN)
        D03264 Mazaticol hydrochloride hydrate (JAN)
      N04AA11 Bornaprine
        D07302 Bornaprine (INN)
      N04AA12 Tropatepine [DG:DG00858]
        D07303 Tropatepine (INN)
        D08653 Tropatepine hydrochloride
    N04AB Ethers chemically close to antihistamines
      N04AB01 Etanautine
      N04AB02 Orphenadrine (chloride)
        D02599 Orphenadrine hydrochloride
    N04AC Ethers of tropine or tropine derivatives
      N04AC01 Benzatropine [DG:DG00859]
        D07511 Benzatropine (INN)
        D00778 Benztropine mesylate (USP)
      N04AC30 Etybenzatropine
        D04087 Ethybenztropine (USAN)
  N04B DOPAMINERGIC AGENTS
    N04BA Dopa and dopa derivatives
      N04BA01 Levodopa
        D00059 Levodopa (JP19/USP/INN)
      N04BA02 Levodopa and decarboxylase inhibitor
        D00253 Carbidopa hydrate and levodopa
        D02135 Levodopa and benserazide hydrochloride
      N04BA03 Levodopa, decarboxylase inhibitor and COMT inhibitor
        D10293 Carbidopa, levodopa and entacapone
      N04BA04 Melevodopa
        D07304 Melevodopa (INN)
      N04BA05 Melevodopa and decarboxylase inhibitor
      N04BA06 Etilevodopa and decarboxylase inhibitor
      N04BA07 Foslevodopa and decarboxylase inhibitor
        D12494 Foslevodopa and foscarbidopa
    N04BB Adamantane derivatives
      N04BB01 Amantadine [DG:DG00860]
        D07441 Amantadine (INN)
        D00777 Amantadine hydrochloride (JP19/USP)
    N04BC Dopamine agonists
      N04BC01 Bromocriptine [DG:DG00452]
        D03165 Bromocriptine (USAN/INN)
        D00780 Bromocriptine mesylate (USP)
      N04BC02 Pergolide [DG:DG00861]
        D08339 Pergolide (INN)
        D00502 Pergolide mesylate (USP)
      N04BC03 Dihydroergocryptine mesylate
        D07836 Dihydroergocryptine mesilate
      N04BC04 Ropinirole [DG:DG00862]
        D08489 Ropinirole (USAN/INN)
        D00784 Ropinirole hydrochloride (JAN/USP)
      N04BC05 Pramipexole [DG:DG00863]
        D05575 Pramipexole (USAN/INN)
        D00559 Pramipexole dihydrochloride (USP)
      N04BC06 Cabergoline
        D00987 Cabergoline (JP19/USP/INN)
      N04BC07 Apomorphine [DG:DG00486]
        D07460 Apomorphine (BAN)
        D02004 Apomorphine hydrochloride (USP)
      N04BC08 Piribedil
        D07305 Piribedil (INN)
      N04BC09 Rotigotine
        D05768 Rotigotine (JAN/USAN/INN)
    N04BD Monoamine oxidase B inhibitors [DG:DG01512]
      N04BD01 Selegiline [DG:DG00864]
        D03731 Selegiline (USAN/INN)
        D00785 Selegiline hydrochloride (JAN/USP)
      N04BD02 Rasagiline [DG:DG00865]
        D08469 Rasagiline (USAN/INN)
        D02562 Rasagiline mesylate (USAN)
        D10829 Rasagiline tartrate
      N04BD03 Safinamide [DG:DG01260]
        D10158 Safinamide (USAN/INN)
        D10191 Safinamide mesylate (USAN)
    N04BX Other dopaminergic agents
      N04BX01 Tolcapone
        D00786 Tolcapone (JAN/USP/INN)
      N04BX02 Entacapone
        D00781 Entacapone (JP19/USP/INN)
      N04BX03 Budipine [DG:DG00866]
        D07306 Budipine (INN)
        D07589 Budipine hydrochloride
      N04BX04 Opicapone
        D10825 Opicapone (JAN/USAN/INN)
  N04C OTHER ANTIPARKINSON DRUGS
    N04CX Other antiparkinson drugs
      N04CX01 Istradefylline
        D04641 Istradefylline (JAN/USAN/INN)
N05 PSYCHOLEPTICS
  N05A ANTIPSYCHOTICS
    N05AA Phenothiazines with aliphatic side-chain
      N05AA01 Chlorpromazine [DG:DG00867]
        D00270 Chlorpromazine (USP/INN)
        D00789 Chlorpromazine hydrochloride (JP19/USP)
        D03274 Chlorpromazine hibenzate (JAN)
        D04034 Chlorpromazine phenolphthalinate (JAN)
        D09819 Chlorpromazine tannate (JAN)
      N05AA02 Levomepromazine [DG:DG00868]
        D00403 Methotrimeprazine (USP)
        D01520 Levomepromazine hydrochloride (JAN/USAN)
        D02248 Levomepromazine maleate (JP19/USAN)
      N05AA03 Promazine [DG:DG00869]
        D08430 Promazine (INN)
        D00797 Promazine hydrochloride (USP)
      N05AA04 Acepromazine [DG:DG00870]
        D07065 Acepromazine (INN)
        D02604 Acepromazine maleate (USP)
      N05AA05 Triflupromazine [DG:DG00871]
        D00390 Triflupromazine (USP/INN)
        D00800 Triflupromazine hydrochloride (JAN/USP)
      N05AA06 Cyamemazine [DG:DG00872]
        D07307 Cyamemazine (INN)
        D07756 Cyamemazine tartrate
      N05AA07 Chlorproethazine [DG:DG00873]
        D07308 Chlorproethazine (INN)
        D07685 Chlorproethazine hydrochloride
    N05AB Phenothiazines with piperazine structure
      N05AB01 Dixyrazine
        D07865 Dixyrazine
      N05AB02 Fluphenazine [DG:DG00874]
        D07977 Fluphenazine (INN)
        D00791 Fluphenazine hydrochloride (JAN/USP)
        D00792 Fluphenazine enanthate (JP19/USP)
        D00793 Fluphenazine decanoate (JAN/USP)
        D02163 Fluphenazine maleate (JAN)
      N05AB03 Perphenazine [DG:DG00875]
        D00503 Perphenazine (JP19/USP/INN)
        D02037 Perphenazine maleate (JP19)
        D04038 Perphenazine fendizoate (JAN)
        D04965 Perphenazine hydrochloride
        D08341 Perphenazine decanoate
        D08342 Perphenazine enantate
      N05AB04 Prochlorperazine [DG:DG00876]
        D00493 Prochlorperazine (JAN/USP/INN)
        D00479 Prochlorperazine maleate (JP19/USP)
        D02022 Prochlorperazine mesilate (JAN)
        D02609 Prochlorperazine edisylate (USP)
      N05AB05 Thiopropazate
        D09216 Thiopropazate (INN)
      N05AB06 Trifluoperazine [DG:DG00877]
        D08636 Trifluoperazine (INN)
        D00799 Trifluoperazine hydrochloride (JAN/USP)
        D01448 Trifluoperazine maleate (JAN)
      N05AB07 Acetophenazine [DG:DG00878]
        C06807 Acetophenazine
        D00788 Acetophenazine maleate (USAN)
      N05AB08 Thioproperazine [DG:DG00879]
        D08585 Thioproperazine (INN)
        D01447 Thioproperazine mesilate (JAN)
      N05AB09 Butaperazine [DG:DG00880]
        D02642 Butaperazine (USAN)
        D02643 Butaperazine maleate (USAN)
      N05AB10 Perazine [DG:DG00881]
        D01412 Perazine maleate (JAN)
        D01860 Perazine dimalonate (JAN)
        D02608 Perazine fendizoate (JAN)
    N05AC Phenothiazines with piperidine structure
      N05AC01 Periciazine
        D01485 Propericiazine (JAN)
      N05AC02 Thioridazine [DG:DG00882]
        D00373 Thioridazine (USP/INN)
        D00798 Thioridazine hydrochloride (JP19/USP)
      N05AC03 Mesoridazine [DG:DG00883]
        D02671 Mesoridazine (USAN/INN)
        D00795 Mesoridazine besylate (USP)
      N05AC04 Pipotiazine [DG:DG00884]
        D08385 Pipotiazine (INN)
        D02680 Pipotiazine palmitate (USAN)
    N05AD Butyrophenone derivatives [DG:DG01940]
      N05AD01 Haloperidol [DG:DG00885]
        D00136 Haloperidol (JP19/USP/INN)
        D01898 Haloperidol decanoate (JAN/USP)
        D08035 Haloperidol lactate
      N05AD02 Trifluperidol [DG:DG00886]
        D02625 Trifluperidol (USAN/INN)
        D08637 Trifluperidol hydrochloride
      N05AD03 Melperone [DG:DG00887]
        D07309 Melperone (INN)
        D08172 Melperone hydrochloride
      N05AD04 Moperone [DG:DG00888]
        D02623 Moperone (INN)
        D01105 Moperone hydrochloride (JAN)
      N05AD05 Pipamperone [DG:DG00889]
        D02622 Pipamperone (USAN/INN)
        D01482 Pipamperone hydrochloride (JAN)
      N05AD06 Bromperidol [DG:DG00890]
        D01101 Bromperidol (JAN/USAN/INN)
        D02626 Bromperidol decanoate (USAN)
      N05AD07 Benperidol
        D02627 Benperidol (USAN/INN)
      N05AD08 Droperidol
        D00308 Droperidol (JP19/USP/INN)
      N05AD09 Fluanisone
        D02621 Fluanisone (INN)
      N05AD10 Lumateperone [DG:DG02937]
        D11169 Lumateperone (USAN/INN)
        D11170 Lumateperone tosylate (USAN)
    N05AE Indole derivatives
      N05AE01 Oxypertine
        D01219 Oxypertine (JAN/USAN/INN)
      N05AE02 Molindone [DG:DG00891]
        D08226 Molindone (INN)
        D00796 Molindone hydrochloride (USP)
      N05AE03 Sertindole
        D00561 Sertindole (USAN/INN)
      N05AE04 Ziprasidone [DG:DG00892]
        D08687 Ziprasidone (INN)
        D01939 Ziprasidone hydrochloride (USP)
        D02100 Ziprasidone mesylate (USAN)
      N05AE05 Lurasidone
        D04820 Lurasidone hydrochloride (JAN/USAN)
    N05AF Thioxanthene derivatives
      N05AF01 Flupentixol [DG:DG00893]
        D01044 Flupentixol (INN)
        D02236 Flupentixol dihydrochloride (JAN)
        D07976 Flupentixol decanoate
      N05AF02 Clopenthixol
        D02613 Clopenthixol (USAN)
      N05AF03 Chlorprothixene [DG:DG00894]
        D00790 Chlorprothixene (JAN/USAN/INN)
        D02162 Chlorprothixene hydrochloride (JAN)
        D07686 Chlorprothixene acetate
        D07687 Chlorprothixene citrate
      N05AF04 Tiotixene [DG:DG00895]
        D00374 Thiothixene (USP)
        D02612 Thiothixene hydrochloride (USP)
      N05AF05 Zuclopenthixol [DG:DG00896]
        D03556 Zuclopenthixol (INN)
        D08691 Zuclopenthixol acetate
        D08692 Zuclopenthixol decanoate
        D08693 Zuclopenthixol dihydrochloride
    N05AG Diphenylbutylpiperidine derivatives
      N05AG01 Fluspirilene
        D02629 Fluspirilene (USAN/INN)
      N05AG02 Pimozide
        D00560 Pimozide (JP19/USP/INN)
      N05AG03 Penfluridol
        D02630 Penfluridol (USAN/INN)
    N05AH Diazepines, oxazepines, thiazepines and oxepines
      N05AH01 Loxapine [DG:DG00897]
        D02340 Loxapine (USAN/INN)
        D00794 Loxapine succinate (USP)
        D08148 Loxapine hydrochloride
      N05AH02 Clozapine
        D00283 Clozapine (JAN/USP/INN)
      N05AH03 Olanzapine [DG:DG00898]
        D00454 Olanzapine (JAN/USP/INN)
        D06623 Olanzapine pamoate (USAN)
      N05AH04 Quetiapine [DG:DG00899]
        D08456 Quetiapine (INN)
        D00458 Quetiapine fumarate (JP19/USP)
      N05AH05 Asenapine [DG:DG03100]
        D11769 Asenapine (INN)
        D02995 Asenapine maleate (JAN/USAN)
      N05AH06 Clotiapine
        D01597 Clothiapine (USAN)
      N05AH53 Olanzapine and samidorphan
        D12117 Olanzapine and samidorphan
    N05AL Benzamides [DG:DG01941]
      N05AL01 Sulpiride
        D01226 Sulpiride (JP19/USAN/INN)
      N05AL02 Sultopride [DG:DG00900]
        D08549 Sultopride (INN)
        D02208 Sultopride hydrochloride (JAN)
      N05AL03 Tiapride [DG:DG00901]
        D08590 Tiapride (INN)
        D01522 Tiapride hydrochloride (JP19)
      N05AL04 Remoxipride [DG:DG00902]
        D02682 Remoxipride (USAN)
        D02683 Remoxipride hydrochloride (USAN)
      N05AL05 Amisulpride
        D07310 Amisulpride (INN)
      N05AL06 Veralipride
        D07311 Veralipride (INN)
      N05AL07 Levosulpiride
        D07312 Levosulpiride (INN)
    N05AN Lithium
      N05AN01 Lithium [DG:DG00903]
        D08133 Lithium
        D00801 Lithium carbonate (JP19/USP)
        D04749 Lithium citrate (USP)
        D04750 Lithium hydroxide (USP)
        D08134 Lithium acetate
        D08135 Lithium bromide
        D08136 Lithium gluconate
        D08137 Lithium sulfate
    N05AX Other antipsychotics
      N05AX07 Prothipendyl [DG:DG00904]
        D07313 Prothipendyl (INN)
        D08446 Prothipendyl hydrochloride
      N05AX08 Risperidone
        D00426 Risperidone (JP19/USP/INN)
      N05AX10 Mosapramine [DG:DG00905]
        D08235 Mosapramine (INN)
        D01548 Mosapramine hydrochloride (JAN)
      N05AX11 Zotepine
        D01321 Zotepine (JAN/INN)
      N05AX12 Aripiprazole [DG:DG00906]
        D01164 Aripiprazole (JP19/USP/INN)
        D10355 Aripiprazole cavoxil (USAN)
        D10364 Aripiprazole lauroxil (USAN)
        D10516 Aripiprazole hydrate (JAN)
      N05AX13 Paliperidone [DG:DG00907]
        D05339 Paliperidone (JAN/USP/INN)
        D05340 Paliperidone palmitate (JAN/USAN)
      N05AX14 Iloperidone
        D02666 Iloperidone (USAN/INN)
      N05AX15 Cariprazine [DG:DG01305]
        D09997 Cariprazine (USAN/INN)
        D09876 Cariprazine hydrochloride (JAN/USAN)
      N05AX16 Brexpiprazole [DG:DG03365]
        D10309 Brexpiprazole (JAN/USAN/INN)
        D13183 Brexpiprazole fumarate hydrate (JAN)
      N05AX17 Pimavanserin
        D08969 Pimavanserin tartrate (USAN)
      N05AX50 Xanomeline and trospium
        D12968 Xanomeline and trospium chloride
  N05B ANXIOLYTICS
    N05BA Benzodiazepine derivatives [DG:DG01914]
      N05BA01 Diazepam
        D00293 Diazepam (JP19/USP/INN)
      N05BA02 Chlordiazepoxide [DG:DG00908]
        D00267 Chlordiazepoxide (JP19/USP/INN)
        D00693 Chlordiazepoxide hydrochloride (JAN/USP)
      N05BA03 Medazepam [DG:DG00909]
        D01292 Medazepam (JP19/INN)
        D04882 Medazepam hydrochloride (USAN)
      N05BA04 Oxazepam
        D00464 Oxazepam (JAN/USP/INN)
      N05BA05 Potassium clorazepate [DG:DG01218]
        D00694 Clorazepate dipotassium (JP19/USP)
        D03562 Clorazepate monopotassium (USAN)
      N05BA06 Lorazepam
        D00365 Lorazepam (JP19/USP/INN)
      N05BA07 Adinazolam [DG:DG00911]
        D02770 Adinazolam (USAN/INN)
        D02771 Adinazolam mesylate (USAN)
      N05BA08 Bromazepam
        D01245 Bromazepam (JP19/USAN/INN)
      N05BA09 Clobazam
        D01253 Clobazam (JAN/USAN/INN)
      N05BA10 Ketazolam
        D04650 Ketazolam (USAN/INN)
      N05BA11 Prazepam
        D00470 Prazepam (JP19/USAN/INN)
      N05BA12 Alprazolam
        D00225 Alprazolam (JP19/USP/INN)
      N05BA13 Halazepam
        D00338 Halazepam (USAN/INN)
      N05BA14 Pinazepam
        D07314 Pinazepam (INN)
      N05BA15 Camazepam
        D07315 Camazepam (INN)
      N05BA16 Nordazepam
        D08283 Nordazepam (INN)
      N05BA17 Fludiazepam
        D01354 Fludiazepam (JP19/INN)
      N05BA18 Ethyl loflazepate
        D01293 Ethyl loflazepate (JP19/INN)
      N05BA19 Etizolam
        D01514 Etizolam (JP19/INN)
      N05BA21 Clotiazepam
        D01328 Clotiazepam (JP19/INN)
      N05BA22 Cloxazolam
        D01268 Cloxazolam (JP19/INN)
      N05BA23 Tofisopam
        D01254 Tofisopam (JP19/INN)
      N05BA24 Bentazepam
        D03083 Bentazepam (USAN/INN)
      N05BA25 Mexazolam
        D01316 Mexazolam (JAN/INN)
      N05BA56 Lorazepam, combinations
    N05BB Diphenylmethane derivatives
      N05BB01 Hydroxyzine [DG:DG00912]
        D08054 Hydroxyzine (INN)
        D00672 Hydroxyzine hydrochloride (JP19/USP)
        D01096 Hydroxyzine pamoate (JP19/USP)
      N05BB02 Captodiame
        D07316 Captodiame (BAN)
      N05BB51 Hydroxyzine, combinations
    N05BC Carbamates
      N05BC01 Meprobamate
        D00376 Meprobamate (JAN/USP/INN)
      N05BC03 Emylcamate
        D07317 Emylcamate (INN)
      N05BC04 Mebutamate
        D01807 Mebutamate (JAN/USAN)
      N05BC51 Meprobamate, combinations
    N05BD Dibenzo-bicyclo-octadiene derivatives
      N05BD01 Benzoctamine
        D03089 Benzoctamine hydrochloride (USAN)
    N05BE Azaspirodecanedione derivatives
      N05BE01 Buspirone [DG:DG00913]
        D07593 Buspirone (INN)
        D00702 Buspirone hydrochloride (USP)
    N05BX Other anxiolytics
      N05BX01 Mephenoxalone
        D07318 Mephenoxalone (INN)
      N05BX02 Gedocarnil
        D07319 Gedocarnil (INN)
      N05BX03 Etifoxine [DG:DG00914]
        D07320 Etifoxine (INN/BAN)
        D07930 Etifoxine hydrochloride
      N05BX04 Fabomotizole
        D10561 Fabomotizole (INN)
      N05BX05 Lavandulae aetheroleum
  N05C HYPNOTICS AND SEDATIVES
    N05CA Barbiturates, plain
      N05CA01 Pentobarbital [DG:DG00915]
        D00499 Pentobarbital (USP/INN)
        D00500 Pentobarbital sodium (JAN/USP)
        D02253 Pentobarbital calcium (JP19)
      N05CA02 Amobarbital [DG:DG00916]
        D00555 Amobarbital (JP19/INN)
        D02252 Amobarbital sodium (JAN/USP)
      N05CA03 Butobarbital
        D02618 Butobarbital (BAN)
      N05CA04 Barbital
        D01740 Barbital (JP19/INN)
      N05CA05 Aprobarbital
        D00698 Aprobarbital (INN)
      N05CA06 Secobarbital [DG:DG00917]
        D00430 Secobarbital (USP/INN)
        D01310 Secobarbital sodium (JAN/USP)
      N05CA07 Talbutal
        D06887 Talbutal (INN)
      N05CA08 Vinylbital
        D07321 Vinylbital (INN)
      N05CA09 Vinbarbital
        D07322 Vinbarbital (INN)
      N05CA10 Cyclobarbital [DG:DG00918]
        D07323 Cyclobarbital (INN)
        D07757 Cyclobarbital calcium (BAN)
      N05CA11 Heptabarbital
        C17725 Heptabarbital
      N05CA12 Reposal
      N05CA15 Methohexital [DG:DG00789]
        D04985 Methohexital (USP/INN)
        D00712 Methohexital sodium (USP)
      N05CA16 Hexobarbital
        D01071 Hexobarbital (JAN/INN)
      N05CA19 Thiopental [DG:DG00790]
        C07521 Thiopental
        D00714 Thiopental sodium (JP19/USP/INN)
      N05CA20 Etallobarbital
      N05CA21 Allobarbital
        D02817 Allobarbital (USAN/INN)
      N05CA22 Proxibarbal
        D07324 Proxibarbal (INN)
    N05CB Barbiturates, combinations
      N05CB01 Combinations of barbiturates
      N05CB02 Barbiturates in combination with other drugs
        D02615 Chlorpromazine hydrochloride, promethazine hydrochloride and phenobarbital
    N05CC Aldehydes and derivatives
      N05CC01 Chloral hydrate
        D00265 Chloral hydrate (JP19/USP)
      N05CC02 Chloralodol
        D07325 Chloralodol (INN)
      N05CC03 Acetylglycinamide chloral hydrate
      N05CC04 Dichloralphenazone
        D03785 Dichloralphenazone (USP)
      N05CC05 Paraldehyde
        D00705 Paraldehyde (USP)
    N05CD Benzodiazepine derivatives
      N05CD01 Flurazepam [DG:DG00919]
        D00329 Flurazepam (JAN/INN)
        D00695 Flurazepam hydrochloride (USP)
        D01408 Flurazepam hydrochloride (JP19)
      N05CD02 Nitrazepam
        D00531 Nitrazepam (JP19/USAN/INN)
      N05CD03 Flunitrazepam
        D01230 Flunitrazepam (JP19/USAN/INN)
      N05CD04 Estazolam
        D00311 Estazolam (JP19/USP/INN)
      N05CD05 Triazolam
        D00387 Triazolam (JP19/USP/INN)
      N05CD06 Lormetazepam
        D01657 Lormetazepam (JAN/USAN/INN)
      N05CD07 Temazepam
        D00370 Temazepam (USP/INN)
      N05CD08 Midazolam [DG:DG00920]
        D00550 Midazolam (JAN/USP/INN)
        D00696 Midazolam hydrochloride (USAN)
        D05028 Midazolam maleate (USAN)
      N05CD09 Brotizolam
        D01744 Brotizolam (JP19/USAN/INN)
      N05CD10 Quazepam
        D00457 Quazepam (JAN/USP/INN)
      N05CD11 Loprazolam [DG:DG00921]
        D07326 Loprazolam (INN)
        D08145 Loprazolam mesilate
      N05CD12 Doxefazepam
        D07327 Doxefazepam (INN)
      N05CD13 Cinolazepam
        D07328 Cinolazepam (INN)
      N05CD14 Remimazolam [DG:DG03105]
        D11788 Remimazolam (USAN/INN)
        D10194 Remimazolam besylate (USAN)
      N05CD15 Nimetazepam
        D01593 Nimetazepam (JAN/INN)
      N05CD16 Dimdazenil
        D13231 Dimdazenil (INN)
    N05CE Piperidinedione derivatives
      N05CE01 Glutethimide
        D00532 Glutethimide (JAN/INN)
      N05CE02 Methyprylon
        D01150 Methyprylon (JAN/INN)
      N05CE03 Pyrithyldione
        D07329 Pyrithyldione (INN)
    N05CF Benzodiazepine related drugs
      N05CF01 Zopiclone
        D01372 Zopiclone (JP19/INN)
      N05CF02 Zolpidem [DG:DG00922]
        D08690 Zolpidem (INN)
        D00706 Zolpidem tartrate (JP19/USP)
      N05CF03 Zaleplon
        D00530 Zaleplon (JAN/USP/INN)
      N05CF04 Eszopiclone
        D02624 Eszopiclone (JAN/USP/INN)
    N05CH Melatonin receptor agonists
      N05CH01 Melatonin
        D08170 Melatonin (JAN)
      N05CH02 Ramelteon
        D02689 Ramelteon (JAN/USAN/INN)
      N05CH03 Tasimelteon
        D09388 Tasimelteon (USAN/INN)
    N05CJ Orexin receptor antagonists
      N05CJ01 Suvorexant
        D10082 Suvorexant (JAN/USAN)
      N05CJ02 Lemborexant
        D11022 Lemborexant (JAN/USAN/INN)
      N05CJ03 Daridorexant [DG:DG03119]
        D11886 Daridorexant (USAN/INN)
        D11887 Daridorexant hydrochloride (JAN/USAN)
    N05CM Other hypnotics and sedatives
      N05CM01 Methaqualone
        D00557 Methaqualone (JAN/USAN/INN)
      N05CM02 Clomethiazole [DG:DG00923]
        D07330 Clomethiazole (INN)
        D07725 Clomethiazole edisilate
      N05CM03 Bromisoval
        D01391 Bromovalerylurea (JP19)
      N05CM04 Carbromal
        D02619 Carbromal (INN)
      N05CM05 Scopolamine [DG:DG00065]
        D00138 Scopolamine (INN)
        D02071 Scopolamine hydrobromide (USP)
      N05CM06 Propiomazine [DG:DG00924]
        D02361 Propiomazine (USAN/INN)
        D08439 Propiomazine maleate
      N05CM07 Triclofos [DG:DG00925]
        D08634 Triclofos (INN)
        D00388 Triclofos sodium (JP19/USAN)
      N05CM08 Ethchlorvynol
        D00704 Ethchlorvynol (JAN/USP/INN)
      N05CM09 Valerianae radix
        D06699 Japanese valerian (JP19)
      N05CM10 Hexapropymate
        D07331 Hexapropymate (INN)
      N05CM11 Bromides
      N05CM12 Apronal
        D03975 Allylisopropylacetylurea
      N05CM13 Valnoctamide
        D02717 Valnoctamide (USAN/INN)
      N05CM15 Methylpentynol
        D07332 Methylpentynol (INN)
      N05CM16 Niaprazine
        D07333 Niaprazine (INN)
      N05CM18 Dexmedetomidine [DG:DG00926]
        D00514 Dexmedetomidine (USAN/INN)
        D01205 Dexmedetomidine hydrochloride (JAN/USP)
    N05CX Hypnotics and sedatives in combination, excl. barbiturates
      N05CX01 Meprobamate, combinations
      N05CX02 Methaqualone, combinations
      N05CX03 Methylpentynol, combinations
      N05CX04 Clomethiazole, combinations
      N05CX05 Emepronium, combinations
      N05CX06 Dipiperonylaminoethanol, combinations
N06 PSYCHOANALEPTICS
  N06A ANTIDEPRESSANTS
    N06AA Non-selective monoamine reuptake inhibitors [DG:DG01730]
      N06AA01 Desipramine [DG:DG00927]
        D07791 Desipramine (INN)
        D00812 Desipramine hydrochloride (JAN/USP)
      N06AA02 Imipramine [DG:DG00928]
        D08070 Imipramine (INN)
        D00815 Imipramine hydrochloride (JP19/USP)
        D08071 Imipramine pamoate (USP)
      N06AA03 Imipramine oxide
      N06AA04 Clomipramine [DG:DG00929]
        D07727 Clomipramine (INN)
        D00811 Clomipramine hydrochloride (JP19/USP)
      N06AA05 Opipramol [DG:DG00930]
        D08297 Opipramol (INN)
        D01477 Opipramol hydrochloride (JAN/USAN)
      N06AA06 Trimipramine [DG:DG00931]
        D00394 Trimipramine (USAN/INN)
        D02408 Trimipramine maleate (JAN/USP)
      N06AA07 Lofepramine [DG:DG00932]
        D08140 Lofepramine (INN)
        D01285 Lofepramine hydrochloride (JAN/USAN)
      N06AA08 Dibenzepin [DG:DG00933]
        D07812 Dibenzepin (INN)
        D01314 Dibenzepin hydrochloride (JAN/USAN)
      N06AA09 Amitriptyline [DG:DG00934]
        D07448 Amitriptyline (INN)
        D00809 Amitriptyline hydrochloride (JP19/USP)
      N06AA10 Nortriptyline [DG:DG00935]
        D08288 Nortriptyline (INN)
        D00816 Nortriptyline hydrochloride (JP19/USP/INN)
      N06AA11 Protriptyline [DG:DG00936]
        D08447 Protriptyline (INN)
        D00484 Protriptyline hydrochloride (USP)
      N06AA12 Doxepin [DG:DG00937]
        D07875 Doxepin (INN)
        D00814 Doxepin hydrochloride (USP)
      N06AA13 Iprindole
        D04605 Iprindole (USAN/INN)
      N06AA14 Melitracen [DG:DG00938]
        D08171 Melitracen (INN)
        D01110 Melitracen hydrochloride (JAN/USAN)
      N06AA15 Butriptyline [DG:DG00939]
        D07601 Butriptyline (INN)
        D03199 Butriptyline hydrochloride (USAN)
      N06AA16 Dosulepin [DG:DG00940]
        D07872 Dosulepin (INN)
        D01546 Dothiepin hydrochloride (USAN)
      N06AA17 Amoxapine
        D00228 Amoxapine (JP19/USP/INN)
      N06AA18 Dimetacrine
        D02565 Dimetacrine (INN)
      N06AA19 Amineptine
        D07335 Amineptine (INN)
      N06AA21 Maprotiline [DG:DG00941]
        D02566 Maprotiline (USAN)
        D00818 Maprotiline hydrochloride (JP19/USP)
      N06AA23 Quinupramine
        D07336 Quinupramine (INN)
    N06AB Selective serotonin reuptake inhibitors
      N06AB02 Zimeldine
        D06367 Zimeldine hydrochloride (USAN)
      N06AB03 Fluoxetine [DG:DG00942]
        D00326 Fluoxetine (USAN/INN)
        D00823 Fluoxetine hydrochloride (JAN/USP)
      N06AB04 Citalopram [DG:DG00943]
        D07704 Citalopram (USP/INN)
        D00822 Citalopram hydrobromide (USP)
        D07705 Citalopram hydrochloride
      N06AB05 Paroxetine [DG:DG00944]
        D02362 Paroxetine (USP/INN)
        D02260 Paroxetine hydrochloride hemihydrate (USP)
        D05374 Paroxetine hydrochloride (USP)
        D05375 Paroxetine mesylate (USAN)
      N06AB06 Sertraline [DG:DG00945]
        D02360 Sertraline (INN)
        D00825 Sertraline hydrochloride (JAN/USP)
      N06AB07 Alaproclate
        D02787 Alaproclate (USAN/INN)
      N06AB08 Fluvoxamine [DG:DG00946]
        D07984 Fluvoxamine (INN)
        D00824 Fluvoxamine maleate (JP19/USP)
      N06AB09 Etoperidone
        D04105 Etoperidone hydrochloride (USAN)
      N06AB10 Escitalopram [DG:DG00947]
        D07913 Escitalopram (INN)
        D02567 Escitalopram oxalate (JAN/USP)
    N06AF Monoamine oxidase inhibitors, non-selective
      N06AF01 Isocarboxazid
        D02580 Isocarboxazid (INN)
      N06AF02 Nialamide
        D07337 Nialamide (INN)
      N06AF03 Phenelzine [DG:DG00948]
        D08349 Phenelzine (BAN)
        D00505 Phenelzine sulfate (USP)
      N06AF04 Tranylcypromine [DG:DG00949]
        D08625 Tranylcypromine (INN)
        D00826 Tranylcypromine sulfate (USP)
      N06AF05 Iproniazide [DG:DG00950]
        D02579 Iproniazid (INN)
        D08085 Iproniazid phosphate
      N06AF06 Iproclozide
        D07338 Iproclozide (INN)
    N06AG Monoamine oxidase A inhibitors [DG:DG01558]
      N06AG02 Moclobemide
        D02561 Moclobemide (USAN/INN)
      N06AG03 Toloxatone
        D02559 Toloxatone (INN)
    N06AX Other antidepressants
      N06AX01 Oxitriptan
        D07339 Oxitriptan (INN)
      N06AX02 Tryptophan
        D00020 Tryptophan (USP/INN)
      N06AX03 Mianserin [DG:DG00951]
        D08216 Mianserin (INN)
        D01358 Mianserin hydrochloride (JAN/USAN)
      N06AX04 Nomifensine
        D05200 Nomifensine maleate (USAN)
      N06AX05 Trazodone [DG:DG00952]
        D08626 Trazodone (INN)
        D00820 Trazodone hydrochloride (JAN/USP)
      N06AX06 Nefazodone [DG:DG00953]
        D08257 Nefazodone (INN)
        D00819 Nefazodone hydrochloride (USP)
      N06AX07 Minaprine [DG:DG00954]
        D05039 Minaprine (USAN/INN)
        D05040 Minaprine hydrochloride (USAN)
      N06AX08 Bifemelane [DG:DG00955]
        D07528 Bifemelane (INN)
        D01793 Bifemelane hydrochloride (JAN)
      N06AX09 Viloxazine [DG:DG00956]
        D08673 Viloxazine (INN)
        D02572 Viloxazine hydrochloride (USAN)
      N06AX10 Oxaflozane
        D07340 Oxaflozane (INN)
      N06AX11 Mirtazapine [DG:DG02838]
        D00563 Mirtazapine (JAN/USP/INN)
        D11056 Mirtazapine hydrate (JAN)
      N06AX12 Bupropion [DG:DG00957]
        D07591 Bupropion (INN)
        D00817 Bupropion hydrochloride (JAN/USP)
        D07938 Bupropion hydrobromide (USAN)
      N06AX13 Medifoxamine
        D07341 Medifoxamine (INN)
      N06AX14 Tianeptine [DG:DG00958]
        D02575 Tianeptine (INN)
        D08589 Tianeptine sodium
      N06AX15 Pivagabine
        D07342 Pivagabine (INN)
      N06AX16 Venlafaxine [DG:DG00959]
        D08670 Venlafaxine (INN)
        D00821 Venlafaxine hydrochloride (JAN/USP)
        D12403 Venlafaxine besylate monohydrate
      N06AX17 Milnacipran [DG:DG00960]
        D08222 Milnacipran (INN)
        D01107 Milnacipran hydrochloride (JAN/USAN)
      N06AX18 Reboxetine [DG:DG00961]
        D08472 Reboxetine (INN)
        D02573 Reboxetine mesylate (USAN)
